Spinocerebellar Ataxia Type 6 (disorder)
Organism: Homo sapiens
Source: DisGeNet, disease

Members (34):
AFG3L2, ANO10, ATXN1, ATXN1L, ATXN2, ATXN7, CACNA1A, CACNA1G, CCDC88C, CIC, CWF19L1, ELOVL5, FOXC1, GFI1, GRID2, GRM1, MME, NOP56, PPP2R2B, PRKCG, RBM17, RUBCN, SCYL1, SNX14, SPTBN2, STUB1, SYT14, TDP2, TGM6, TRPC3, TTBK2, UBA5, VWA3B, WWOX